EC 3.5.3.15: protein-arginine deiminase (BRENDA) (part 10 of 11)
Reaction: protein L-arginine + H2O = protein L-citrulline + NH3

Molecular weight:
- 100000 Da (peptidyl arginine deiminase II and III, gel filtration); Mus musculus [Terakawa 1991]
- 125000 Da (gel filtration); Bos taurus [Kubilus 1983]
- 46600 Da (1 * 46600, SDS-PAGE); Porphyromonas gingivalis [McGraw 1999]
- 47000 Da (gel filtration); Porphyromonas gingivalis [McGraw 1999]
- 48000 Da (gel filtration); Rattus norvegicus [Fujisaki 1981]
- 54000 Da (peptidyl arginine deiminase I, gel filtration); Mus musculus [Terakawa 1991]
- 60880 Da (calculated mass of truncated PAD with its poly-His and Xpress epitope tags); Porphyromonas gingivalis [Rodriguez 2010]
- 60890 Da (MALDI-TOF mass spectrometry); Porphyromonas gingivalis [Rodriguez 2010]
- 64000 Da (estimated from amino acid sequence); Giardia intestinalis [Touz 2008]
- 73700 Da (x * 73700, isoform PAD1, SDS-PAGE); Gallus gallus [Shimizu 2014]
- 74200 Da (x * 74200, isoform PAD2, SDS-PAGE); Gallus gallus [Shimizu 2014]
- 74500 Da (x * 74500, isoform PAD3, SDS-PAGE); Gallus gallus [Shimizu 2014]
- 75000 Da; Mus musculus [Liu 2005]
- 75000 Da (SDS-PAGE); Mus musculus [Shimada 2010]
- 75000 Da (active enzyme, SDS-PAGE); Canis lupus familiaris [Cherrington 2010]
- 75036 Da (x * 75036, calculation from nucleotide sequence); Rattus norvegicus [Nishijo 1997]
- 76000 Da (x * 76000, His-tagged enzyme, SDS-PAGE); Homo sapiens [Unno 2013]
- 76000 Da (x * 76000, peptidyl arginine deiminase III, SDS-PAGE); Mus musculus, Rattus norvegicus [Terakawa 1991, Nishijo 1997]
- 76260 Da (x * 76260, calculation from nucleotide sequence); Mus musculus [Tsuchida 1993]
- 81000 Da (x * 81000, peptidyl arginine deiminase II, SDS-PAGE); Mus musculus [Terakawa 1991]
- 83000 Da (x * 83000, SDS-PAGE); Ovis aries [Rogers 1997]
- 85000 Da (sumoylated enzyme); Giardia intestinalis [Touz 2008]
- 85000 Da (x * 85000, SDS-PAGE); Bos taurus [Kubilus 1983]

pH optimum:
- 7 (hPADI2); Homo sapiens [Nakayama-Hamada 2005]
- 7-8; Aspergillus nidulans, Aspergillus nidulans var. dentatus [El-Sayed 2019]
- 7.2 (assay at); Oryctolagus cuniculus [Jang 2012]
- 7.4 (assay at); Rattus norvegicus, Homo sapiens [Asaga 2007, Liu 2011]
- 7.4 (deamination of fillagrin, peptidylarginine deiminase 3); Homo sapiens [Mechin 2005]
- 7.5; Rattus norvegicus, Bos taurus [Fujisaki 1981, Mohlake 2010]
- 7.5 (assay at); Homo sapiens [Hung 2007]
- 7.5 (hPADI4); Homo sapiens [Nakayama-Hamada 2005]
- 7.5-8; Porphyromonas gingivalis [Abdullah 2013]
- 7.6; Homo sapiens [Kearney 2005, Knuckley 2010a, Jones 2009, Dreyton 2014]
- 7.6 (assay at); Mus musculus, Oryctolagus cuniculus, Homo sapiens [Zendman 2007, Knuckley 2008, Slack 2011]
- 8 (assay at); Homo sapiens, Mus musculus [Luo 2006, Lee 2010]
- 8 (deamination of fillagrin, peptidylarginine deiminase 1); Homo sapiens [Mechin 2005]
- 8 (deamination of fillagrin, peptidylarginine deiminase 2); Homo sapiens [Mechin 2005]
- 9.3; Porphyromonas gingivalis [McGraw 1999]

pH range:
- 5.2-8.9 (pH 5.2: about 60% of maximal activity, pH 8.9: about 85% of maximal activity, deamination of fillagrin, peptidylarginine deiminase 1); Homo sapiens [Mechin 2005]
- 5.2-8.9 (pH 5.2: about 70% of maximal activity, pH 8.9: about 50% of maximal activity, deimination of fillagrin, peptidylarginine deiminase 3); Homo sapiens [Mechin 2005]
- 5.2-8.9 (pH 5.2: about 70% of maximal activity, pH 8.9: about 75% of maximal activity, deimination of fillagrin, peptidylarginine deiminase 2); Homo sapiens [Mechin 2005]
- 6-10 (pH 6.0: about 75% of maximal activity, pH 10.0: about 50% of maximal activity, hPADI2); Homo sapiens [Nakayama-Hamada 2005]
- 6.5-8 (pH 6.5: about 50% of maximal activity, pH 8.0: about 70% of maximal activity); Homo sapiens [Kearney 2005]
- 6.5-9 (pH 6.5: about 70% of maximal activity, pH 9.0: about 50% of maximal activity, hPADI4); Homo sapiens [Nakayama-Hamada 2005]
- 7-11 (pH 7.0: about 45% of maximal activity, pH 11.0: about 40% of maximal activity); Porphyromonas gingivalis [McGraw 1999]

Temperature optimum:
- 25 °C (assay at); Homo sapiens [Liu 2011]
- 37 °C (assay at); Mus musculus, Oryctolagus cuniculus, Homo sapiens [Zendman 2007, Hung 2007, Luo 2006, Knuckley 2008, Jang 2012, Slack 2011]
- 50 °C; Rattus norvegicus, Bos taurus [Fujisaki 1981, Lamensa 1993]
- 50 °C (assay at); Rattus norvegicus [Asaga 2007]
- 55 °C; Porphyromonas gingivalis [McGraw 1999]
- 55 °C (assay at); Mus musculus [Lee 2010]
- 68 °C; Bos taurus [Mohlake 2010]

Temperature range:
- 20-60 °C; Bos taurus [Lamensa 1993]

pI:
- 5-5.5 (isoelectric focusing); Aspergillus nidulans, Aspergillus nidulans var. dentatus [El-Sayed 2019]

Thermal stability:
- 43 °C (melting temperature, mutants L6D, L6I); Homo sapiens [Lee 2017]
- 46 °C (melting temperature, mutant D465A); Homo sapiens [Lee 2017]
- 51 °C (melting temperature, wild-type); Homo sapiens [Lee 2017]
- 55 °C (melting temperature, mutant V283T); Homo sapiens [Lee 2017]
- 60 °C (enzyme activity decreases by 13% following exposure of cells to 60°C for 10 min); Porphyromonas gingivalis [Abdullah 2013]
- 67 °C (melting temperature); Porphyromonas gingivalis [Bereta 2019]
- 68 °C (enzyme loses 50% of its activity within 38 min); Bos taurus [Mohlake 2010]
- 68 °C (melting temperature); Porphyromonas gingivalis [Bereta 2019]

Stability:
- FMN or FAD stabilize; Porphyromonas gingivalis [McGraw 1999]
- the PAD2 level is relatively higher for immobilized astrocytes in polyethylene set up compared to astrocytes not subjected to immobilization or in glass bead set up. Elevation in PAD2 and deimination level is observed in astrocytes subjected to mechanical stretching or hydrostatic pressure.; Rattus norvegicus [Algeciras 2008]

Storage:
- -20°C or -80°C, in presence of the stabilizing factors FMN or FAD, at pH 5.5, 7.5 or 9.0, no appreciable loss of activity; Porphyromonas gingivalis [McGraw 1999]
- -80°C, 10% 10 mM Tris-HCl, pH 8.0, 1 mM EDTA, 500 mM NaCl, 1 mM DTT and 10% glycerol, stable for several months; Homo sapiens [Kearney 2005]
- -80°C, in 20 mM Tris-HCl, pH 7.6, 1 mM EDTA, 500 mM NaCl, 0.5M tris(2-carboxyethyl) phosphine, and 10% (v/v) glycerol, several months, the enzyme remains stable; Homo sapiens [Dreyton 2014]
- 4°C, appreciable loss of activity after overnight storage; Porphyromonas gingivalis [McGraw 1999]

Crystal structure:
- 27 structures and calcium-titrations by X-ray crystallography to determine order of binding and affinity for the six calcium ions that bind and activate the enzyme; Homo sapiens [Slade 2015]
- Ca2+-free enzyme; Homo sapiens [Arita 2004]
- crystal structures of a Ca2+-bound PAD4 mutant C645A in complex with three histone N-terminal peptides, each consisting of 10 amino acid residues that include one target arginine residue for the enzyme (H3/Arg-8, H3/Arg-17, and H4/Arg-3). hanging-drop vapor-diffusion method; Homo sapiens [Arita 2006]
- hanging drop vapor diffusion method, using 0.2 M CaCl2, 20% (w/v) polyethylene glycol 3350; Homo sapiens [Unno 2013]
- hanging drop vapor diffusion method, using 20 mM imidazole buffer pH 7.0, 0.2 M Li2SO4, 15% (w/v) polyethylene glycol monomethylether 5000; Homo sapiens [Unno 2012]
- in complex with inhibitor Cl-amidine, to 1.6 A resolution; Porphyromonas gingivalis [Bereta 2019]
- purified recombinant GST-tagged PAD4 mutant C645A in complex with Ca2+ and histone-derived N-terminal peptide substrates, hanging-drop vapor-diffusion method, soaking of Ca2+-free crystals in crystallization buffer containing 5 mM CaCl2 and each histone N-terminal peptide for 8 h at 20°C, X-ray diffraction structure determination and anaylsis at 2.0-2.225 A resolution, molecular replacement; Homo sapiens [Arita 2006]
- sitting-drop vapor-diffusion technique at 23°C, apoPAD2 crystals with increasing concentrations of calcium (0-10 mM), 16 structures are solved at eight different calcium concentrations to 1.66-1.97 A; Homo sapiens [Slade 2015]
- structure of isoform Pad1, in presence of Ca2+, to 3.2 A resolution. The asymmetric unit containes two PAD1 molecules, with an elongated N-terminal loop that appears to prevent the formation of a homodimer. The N-terminal loop occupies the substrate binding site of the adjacent PAD1 molecules in the crystal; Homo sapiens [Saijo 2016]
- structures of wild-type and mutant C351A, to 1.46 and 1.48 A resolution. Catalysis is mediated by residues Asp130, His236, Asp238, Asn297 and Cys351. Arg152 and Arg154 may determine the substrate specificity; Porphyromonas gingivalis [Montgomery 2016]

Cloning:
- 3'-untranslated nucleotide sequence; Mus musculus [Tsuchida 1993]
- expressed in Escherichia coli BL21 cells as a fusion protein with glutathione S-transferase; Homo sapiens [Stensland 2009]
- expressed in Escherichia coli BL21(DE3) cells; Homo sapiens [Unno 2012]
- expressed in Escherichia coli BL21(DE3)pLysS cells; Porphyromonas gingivalis, Homo sapiens [Rodriguez 2010, Unno 2013, Dreyton 2014]
- expressed in Escherichia coli BL21-pLysS cells; Mus musculus [Choi 2010]
- expressed in Escherichia coli strain BL21(DE3)pLysS, COS-1 and HEK-293 cells; Homo sapiens [Assohou-Luty 2014]
- expressed in Escherichia coli strain BL21, HEK-293T, and MCF-7 cell lines; Homo sapiens [Li 2008]
- expressed in Mus musculus; Homo sapiens [Musse 2008b]
- expressed in Sf21 insect cells; Gallus gallus [Shimizu 2014]
- expression analysis; Homo sapiens, Rattus norvegicus [Keilhoff 2007]
- expression in Escherichia coli; Mus musculus, Rattus norvegicus, Porphyromonas gingivalis, Homo sapiens [Ohsugi 1995, Nishijo 1997, Montgomery 2016, Lee 2017]
- expression of PAD4; Homo sapiens [Luo 2006]
- gene padi4, DNA and amino acid sequence determination and analysis of wild-type and mutant enzymes; Homo sapiens [Hung 2007]
- hPADI2 is expressed in Escherichia coli; Homo sapiens [Nakayama-Hamada 2005]
- hPADI4 is expressed in Escherichia coli; Homo sapiens [Nakayama-Hamada 2005]
- overexpression in Escherichia coli; Homo sapiens [Stone 2005]
- overexpression of GST-tagged PAD4 mutant C645A; Homo sapiens [Arita 2006]
- PAD2 and PAD4 from spleen, expression of N-terminally His-tagged enzymes in Escherichia coli strain BL21(DE3); Homo sapiens [Zendman 2007]
- promoter sequence determination and anaylsis 195 base pairs upstream from the transcription initiation site, primer extension method and determination of minimal promoter sequence, the promoter activity depends on MFZ1 and Sp1/Sp3 binding to their specific sites; Homo sapiens [Dong 2008]

Purification:
- glutathione-Sepharose 4B column chromatography; Homo sapiens [Stensland 2009]
- His-tag affinity column chromatography and Sephacryl S-200 gel filtration; Homo sapiens [Unno 2012]
- HisTrap column chromatography; Gallus gallus [Shimizu 2014]
- Ni-NTA-agarose resin, column chromatography, and gel filtration; Homo sapiens [Dreyton 2014]
- Ni2+-charged HiTrap column chromatography and Sephacryl S-200 gel filtration; Homo sapiens [Unno 2013]
- Ni2+-NTA-agarose column chromatography; Homo sapiens [Assohou-Luty 2014]
- PAD is purified in 12.5% yield and 137fold from bovine brain by chromatography on diethylaminoethyl (DEAE)-sephacel; Bos taurus [Mohlake 2010]
- partial; Bos taurus [Lamensa 1993]
- peptidyl arginine deiminase III; Rattus norvegicus [Nishijo 1997]
- recombinant; Homo sapiens [Stone 2005]
- recombinant enzyme; Mus musculus [Ohsugi 1995]
- recombinant GST-tagged PAD4 mutant C645A by glutathione affinity chromatography; Homo sapiens [Arita 2006]
- recombinant Pad4; Homo sapiens [Luo 2006]
- recombinant peptidylarginine deiminase 1; Homo sapiens [Mechin 2005]
- recombinant peptidylarginine deiminase 2; Homo sapiens [Mechin 2005]
- the GST-NXHD fusion protein is purified by affinity chromatography; Mus musculus [Choi 2010]

Application:
- analysis (adding bicarbonate to commercial peptidyl arginine deiminase activity kits could increase assay performance and biological relevance); Homo sapiens [Zhou 2018]
- analysis (development of a fluorescent probe to detect citrulline with high sensitivity and broad dynamic range and establishment of multiple assay systems for PAD subtypes activities, including PAD2 and PAD4, with the probe); Homo sapiens [Kunieda 2019]
- drug development (PAD4 is a leading target for the development of a rheumatoid arthritis pharmaceutical); Homo sapiens [Knuckley 2008]
- drug development (the enzyme is a particularly attractive therapeutic target for breast cancer because it is recruited by the estrogen receptor to endoplasmic reticulum target gene promoters where it citrullinates histone H3 at R26, leading to ER-target gene activation); Homo sapiens [Slade 2015]
- medicine (PAD4 is a potential therapeutic target for the treatment of rheumatoid arthritis. PAD4 mutations are associated with anti-CCP antibody production and the increased expression of PAD4 in the rheumatoid arthritis synovium); Homo sapiens [Jones 2009]
- medicine (peptidyl arginine deiminase is an immunohistochemical marker for liver fibrosis in patients with chronic hepatitis); Homo sapiens [Abdeen 2010]
- pharmacology (PAD1 is a target in skin diseases including psoriasis); Homo sapiens [Algeciras 2007]
- pharmacology (PAD2 is a target for treatment of glaucoma and multiple sclerosis); Homo sapiens [Algeciras 2007]
- pharmacology (PAD3 is a target in skin diseases including psoriasis, PAD3-like protein is a target for treatment of certain cancers); Homo sapiens [Algeciras 2007]
- pharmacology (PAD4 inhibitors F-and Cl-amidine represent potential lead compounds for the treatment of rheumatoid arthritis because a growing body of evidence supports a role for PAD4 in the onset and progression of this chronic autoimmune disorder); Homo sapiens [Luo 2006]

Names used:
- hPADI2; Homo sapiens [Nakayama-Hamada 2005]
- hPADI4; Homo sapiens [Nakayama-Hamada 2005]
- hPADVI; Homo sapiens [Zhang 2004]
- PAD; Mus musculus, Oryctolagus cuniculus, Homo sapiens, Rattus norvegicus, Porphyromonas gingivalis [Zendman 2007, Keilhoff 2007, Esposito 2007, Abdeen 2010, Rodriguez 2010, Jang 2012, Abdullah 2013]
- PAD 1 (isozyme); Homo sapiens [Knuckley 2010a]
- PAD 2; Homo sapiens [Sambandam 2004]
- PAD 3 (isozyme); Homo sapiens [Knuckley 2010a]
- PAD 4 (isozyme); Homo sapiens [Knuckley 2010a]
- PAD II; Bos taurus [Mohlake 2010]
- PAD IV; Homo sapiens [Hidaka 2005]
- PAD type 2; Rattus norvegicus [Asaga 2007]
- PAD-4; Homo sapiens [Stensland 2009]
- PAD1; Homo sapiens, Rattus norvegicus [Mechin 2005, Nachat 2005a, Nachat 2005b, Algeciras 2007, Unno 2013, Saijo 2016]
- PAD1 (isoform); Homo sapiens, Gallus gallus [Ying 2009, Shimizu 2014, Subramanian 2015a]
- PAD2; Homo sapiens, Mus musculus, Rattus norvegicus, Oryctolagus cuniculus, Canis lupus familiaris [Vossenaar 2004, Mechin 2005, Bhattacharya 2006, Nachat 2005a, Nachat 2005b, Ishigami 2005, Asaga 2007, Algeciras 2007, Wood 2008, Jang 2008, Makrygiannakis 2008, Musse 2008a, Loos 2008, Algeciras 2008, Mortier 2010, Shimada 2010, Cherrington 2010, Lee 2010, Dreyton 2014, Slade 2015, Subramanian 2015b]
- PAD2 (inactive isoform); Gallus gallus [Shimizu 2014]
- PAD2 (isoform); Homo sapiens [Musse 2008b, Ying 2009, Proost 2008, Darrah 2012, Assohou-Luty 2014, Subramanian 2015a]
- PAD3; Homo sapiens, Rattus norvegicus [Mechin 2005, Nachat 2005a, Nachat 2005b, Algeciras 2007, Unno 2012, Jamali 2015, Jamali 2016]
- PAD3 (isoform); Homo sapiens, Gallus gallus [Ying 2009, Darrah 2012, Shimizu 2014, Subramanian 2015a]
- PAD4; Homo sapiens, Rattus norvegicus, Mus musculus, Sus scrofa [Arita 2004, Vossenaar 2004, Kearney 2005, Stone 2005, Chang 2006, Arita 2006, Wang 2004, Luo 2006, Knuckley 2008, Algeciras 2007, Wood 2008, Li 2008, Knuckley 2010b, Slack 2011, Liu 2011, Brahmajosyula 2013, Bozdag 2013, Subramanian 2015b, Lee 2017]
- PAD4 (isoform); Homo sapiens [Musse 2008b, Ying 2009, Proost 2008, Darrah 2012, Assohou-Luty 2014, Subramanian 2015a]
- PAD4 (isozyme); Homo sapiens [Jones 2009]
- PAD6; Rattus norvegicus, Homo sapiens, Mus musculus [Algeciras 2007, Choi 2010, Rose 2012]
- PAD6 (isoform); Homo sapiens [Ying 2009]
- PADI1; Homo sapiens [Dong 2008, Saijo 2016]
- Padi2; Homo sapiens [Slade 2015]
- PADI3; Homo sapiens [Dong 2006, Jamali 2016]

References:
[Fujisaki 1981] Fujisaki, M.; Sugawara, K. Properties of peptidylarginine deiminase from the epidermis of newborn rats (1981), J. Biochem., 89, 257-263.
[Kubilus 1983] Kubilus, J.; Baden, H.P. Purification and properties of a brain enzyme which deiminates proteins (1983), Biochim. Biophys. Acta, 745, 285-291.
[Lamensa 1993] Lamensa, K.W.E.; Moscarello, M.A. Deimination of human myelin basic protein by a peptidylarginine deiminase from bovine brain (1993), J. Neurochem., 61, 987-996.
[Tsuchida 1993] Tsuchida, M.; Takahara, H.; Ninami, N.; Arai, T.; Kobayashi, Y.; Tsujimoto, H.; Fukazawa, C.; Sugawara, K. cDNA nucleotide sequence and primary structure of mouse uterine peptidylarginine deiminase. Detection of a 3'-untranslated nucleotide sequence common to the mRNA of transiently expressed genes and rapid turnover of this enzymeæs mRNA in the estrous cycle (1993), Eur. J. Biochem., 215, 677-685.
[Rogers 1997] Rogers, G.; Winter, B.; McLaughlan, C.; Powell, B.; Nesci, T. Peptidylarginine deiminase of the hair follicle: characterization, localization, and function in keratinizing tissues (1997), J. Invest. Dermatol., 108, 700-707.
[Ohsugi 1995] Ohsugi, I.; Takahara, H.; Shiraiwa, M.; Sugawara, K. Expression of mouse uterine peptidylarginine deiminase in Escherichia coli: construction of expression plasmid and properties of the recombinant enzyme (1995), Arch. Biochem. Biophys., 317, 62-68.
[Terakawa 1991] Terakawa, H.; Takahara, H.; Sugawara, K. Three types of mouse peptidylarginine deiminase: characterization and tissue distribution (1991), J. Biochem., 110, 661-666.
[Nishijo 1997] Nishijo, T.; Kawada, A.; Kanno, T.; Shiraiwa, M.; Takahara, H. Isolation and molecular cloning of epidermal- and hair follicle-specific peptidylarginine deiminase (type III) from rat (1997), J. Biochem., 121, 868-875.
[McGraw 1999] McGraw, W.T.; Potempa, J.; Farley, D.; Travis, J. Purification, characterization, and sequence analysis of a potential virulence factor from Porphyromonas gingivalis. Peptidylarginine deiminase (1999), Infect. Immun., 67, 3248-3256.
[Arita 2004] Arita, K.; Hashimoto, H.; Shimizu, T.; Nakashima, K.; Yamada, M.; Sato, M. Structural basis for Ca2+-induced activation of human PAD4 (2004), Nat. Struct. Mol. Biol., 11, 777-783.
[Zhang 2004] Zhang, J.; Dai, J.; Zhao, E.; Lin, Y.; Zeng, L.; Chen, J.; Zheng, H.; Wang, Y.; Li, X.; Ying, K.; Xie, Y.; Mao, Y. cDNA cloning, gene organization and expression analysis of human peptidylarginine deiminase type VI (2004), Acta Biochim. Pol., 51, 1051-1058.
[Vossenaar 2004] Vossenaar, E.R.; Radstake, T.R.; van der Heijden, A.; van Mansum, M.A.; Dieteren, C.; de Rooij, D.J.; Barrera, P.; Zendman, A.J.; van Venrooij, W.J. Expression and activity of citrullinating peptidylarginine deiminase enzymes in monocytes and macrophages (2004), Ann. Rheum. Dis., 63, 373-381.
[Sambandam 2004] Sambandam, T.; Belousova, M.; Accaviti-Loper, M.A.; Blanquicett, C.; Guercello, V.; Raijmakers, R.; Nicholas, A.P. Increased peptidylarginine deiminase type II in hypoxic astrocytes (2004), Biochem. Biophys. Res. Commun., 325, 1324-1329.
[Nakayama-Hamada 2005] Nakayama-Hamada, M.; Suzuki, A.; Kubota, K.; Takazawa, T.; Ohsaka, M.; Kawaida, R.; Ono, M.; Kasuya, A.; Furukawa, H.; Yamada, R.; Yamamoto, K. Comparison of enzymatic properties between hPADI2 and hPADI4 (2005), Biochem. Biophys. Res. Commun., 327, 192-200.
[Dong 2006] Dong, S.; Kanno, T.; Yamaki, A.; Kojima, T.; Shiraiwa, M.; Kawada, A.; Mechin, M.C.; Chavanas, S.; Serre, G.; Simon, M.; Takahara, H. NF-Y and Sp1/Sp3 are involved in the transcriptional regulation of the peptidylarginine deiminase type III gene (PADI3) in human keratinocytes (2006), Biochem. J., 397, 449-459.
[Kearney 2005] Kearney, P.L.; Bhatia, M.; Jones, N.G.; Yuan, L.; Glascock, M.C.; Catchings, K.L.; Yamada, M.; Thompson, P.R. Kinetic characterization of protein arginine deiminase 4: a transcriptional corepressor implicated in the onset and progression of rheumatoid arthritis (2005), Biochemistry, 44, 10570-10582.
[Stone 2005] Stone, E.M.; Schaller, T.H.; Bianchi, H.; Person, M.D.; Fast, W. Inactivation of two diverse enzymes in the amidinotransferase superfamily by 2-chloroacetamidine: dimethylargininase and peptidylarginine deiminase (2005), Biochemistry, 44, 13744-13752.
[Mechin 2005] Mechin, M.C.; Enji, M.; Nachat, R.; Chavanas, S.; Charveron, M.; Ishida-Yamamoto, A.; Serre, G.; Takahara, H.; Simon, M. The peptidylarginine deiminases expressed in human epidermis differ in their substrate specificities and subcellular locations (2005), Cell. Mol. Life Sci., 62, 1984-1995.
[Hidaka 2005] Hidaka, Y.; Hagiwara, T.; Yamada, M. Methylation of the guanidino group of arginine residues prevents citrullination by peptidylarginine deiminase IV (2005), FEBS Lett., 579, 4088-4092.
[Bhattacharya 2006] Bhattacharya, S.K.; Crabb, J.S.; Bonilha, V.L.; Gu, X.; Takahara, H.; Crabb, J.W. Proteomics implicates peptidyl arginine deiminase 2 and optic nerve citrullination in glaucoma pathogenesis (2006), Invest. Ophthalmol. Vis. Sci., 47, 2508-2514.
[Nachat 2005a] Nachat, R.; Mechin, M.C.; Takahara, H.; Chavanas, S.; Charveron, M.; Serre, G.; Simon, M. Peptidylarginine deiminase isoforms 1-3 are expressed in the epidermis and involved in the deimination of K1 and filaggrin (2005), J. Invest. Dermatol., 124, 384-393.
[Nachat 2005b] Nachat, R.; Mechin, M.C.; Charveron, M.; Serre, G.; Constans, J.; Simon, M. Peptidylarginine deiminase isoforms are differentially expressed in the anagen hair follicles and other human skin appendages (2005), J. Invest. Dermatol., 125, 34-41.
[Ishigami 2005] Ishigami, A.; Ohsawa, T.; Hiratsuka, M.; Taguchi, H.; Kobayashi, S.; Saito, Y.; Murayama, S.; Asaga, H.; Toda, T.; Kimura, N.; Maruyama, N. Abnormal accumulation of citrullinated proteins catalyzed by peptidylarginine deiminase in hippocampal extracts from patients with Alzheimer's disease (2005), J. Neurosci. Res., 80, 120-128.
[Chang 2006] Chang, X.; Han, J. Expression of peptidylarginine deiminase type 4 (PAD4) in various tumors (2006), Mol. Carcinog., 45, 183-196.
[Arita 2006] Arita, K.; Shimizu, T.; Hashimoto, H.; Hidaka, Y.; Yamada, M.; Sato, M. Structural basis for histone N-terminal recognition by human peptidylarginine deiminase 4 (2006), Proc. Natl. Acad. Sci. USA, 103, 5291-5296.
[Liu 2005] Liu, M.; Oh, A.; Calarco, P.; Yamada, M.; Coonrod, S.A.; Talbot, P. Peptidylarginine deiminase (PAD) is a mouse cortical granule protein that plays a role in reimplantation embryonic development (2005), Reprod. Biol. Endocrinol., 3, 42.
[Wang 2004] Wang, Y.; Wysocka, J.; Sayegh, J.; Lee, Y.H.; Perlin, J.R.; Leonelli, L.; Sonbuchner, L.S.; McDonald, C.H.; Cook, R.G.; Dou, Y.; Roeder, R.G.; Clarke, S.; Stallcup, M.R.; Allis, C.D.; Coonrod, S.A. Human PAD4 regulates histone arginine methylation levels via demethylimination (2004), Science, 306, 279-283.
[Zendman 2007] Zendman, A.J.; Raijmakers, R.; Nijenhuis, S.; Vossenaar, E.R.; Tillaart, M.; Chirivi, R.G.; Raats, J.M.; van Venrooij, W.J.; Drijfhout, J.W.; Pruijn, G.J. ABAP: antibody-based assay for peptidylarginine deiminase activity (2007), Anal. Biochem., 369, 232-240.
[Hung 2007] Hung, H.C.; Lin, C.Y.; Liao, Y.F.; Hsu, P.C.; Tsay, G.J.; Liu, G.Y. The functional haplotype of peptidylarginine deiminase IV (S55G, A82V and A112G) associated with susceptibility to rheumatoid arthritis dominates apoptosis of acute T leukemia Jurkat cells (2007), Apoptosis, 12, 475-487.
[Luo 2006] Luo, Y.; Arita, K.; Bhatia, M.; Knuckley, B.; Lee, Y.H.; Stallcup, M.R.; Sato, M.; Thompson, P.R. Inhibitors and inactivators of protein arginine deiminase 4: functional and structural characterization (2006), Biochemistry, 45, 11727-11736.
[Knuckley 2008] Knuckley, B.; Luo, Y.; Thompson, P.R. Profiling protein arginine deiminase 4 (PAD4): a novel screen to identify PAD4 inhibitors (2008), Bioorg. Med. Chem., 16, 739-745.
[Asaga 2007] Asaga, H.; Ishigami, A. Microglial expression of peptidylarginine deiminase 2 in the prenatal rat brain (2007), Cell. Mol. Biol. Lett., 12, 536-544.
[Keilhoff 2007] Keilhoff, G.; Prell, T.; Langnaese, K.; Mawrin, C.; Simon, M.; Fansa, H.; Nicholas, A.P. Expression pattern of peptidylarginine deiminase in rat and human Schwann cells (2007), Dev. Neurobiol., 68, 101-114.
[Algeciras 2007] Algeciras, M.E.; Bhattacharya, S.K. Targeting optic nerve citrullination in glaucoma: a role for protein-arginine deiminase 2 (PAD2) inhibitors (2007), Drugs Future, 32, 999-1005.
[Dong 2008] Dong, S.; Ying, S.; Kojima, T.; Shiraiwa, M.; Kawada, A.; Mechin, M.C.; Adoue, V.; Chavanas, S.; Serre, G.; Simon, M.; Takahara, H. Crucial roles of MZF1 and Sp1 in the transcriptional regulation of the peptidylarginine deiminase type I gene (PADI1) in human keratinocytes (2008), J. Invest. Dermatol., 128, 549-557.
[Wood 2008] Wood, D.D.; Ackerley, C.A.; Brand, B.; Zhang, L.; Raijmakers, R.; Mastronardi, F.G.; Moscarello, M.A. Myelin localization of peptidylarginine deiminases 2 and 4: comparison of PAD2 and PAD4 activities (2008), Lab. Invest., 88, 354-364.
[Esposito 2007] Esposito, G.; Vitale, A.M.; Leijten, F.P.; Strik, A.M.; Koonen-Reemst, A.M.; Yurttas, P.; Robben, T.J.; Coonrod, S.; Gossen, J.A. Peptidylarginine deiminase (PAD) 6 is essential for oocyte cytoskeletal sheet formation and female fertility (2007), Mol. Cell. Endocrinol., 273, 25-31.
[Jang 2008] Jang, B.; Kim, E.; Choi, J.K.; Jin, J.K.; Kim, J.I.; Ishigami, A.; Maruyama, N.; Carp, R.I.; Kim, Y.S.; Choi, E.K. Accumulation of citrullinated proteins by up-regulated peptidylarginine deiminase 2 in brains of scrapie-infected mice: a possible role in pathogenesis (2008), Am. J. Pathol., 173, 1129-1142.
[Makrygiannakis 2008] Makrygiannakis, D.; Hermansson, M.; Ulfgren, A.K.; Nicholas, A.P.; Zendman, A.J.; Eklund, A.; Grunewald, J.; Skold, C.M.; Klareskog, L.; Catrina, A.I. Smoking increases peptidylarginine deiminase 2 enzyme expression in human lungs and increases citrullination in BAL cells (2008), Ann. Rheum. Dis., 67, 1488-1492.
[Musse 2008a] Musse, A.A.; Polverini, E.; Raijmakers, R.; Harauz, G. Kinetics of human peptidylarginine deiminase 2 (hPAD2)--reduction of Ca2+ dependence by phospholipids and assessment of proposed inhibition by paclitaxel side chains (2008), Biochem. Cell Biol., 86, 437-447.
[Stensland 2009] Stensland, M.E.; Pollmann, S.; Molberg, ?.; Sollid, L.M.; Fleckenstein, B. Primary sequence, together with other factors, influence peptide deimination by peptidylarginine deiminase-4 (2009), Biol. Chem., 390, 99-107.
[Loos 2008] Loos, T.; Mortier, A.; Gouwy, M.; Ronsse, I.; Put, W.; Lenaerts, J.P.; Van Damme, J.; Proost, P. Citrullination of CXCL10 and CXCL11 by peptidylarginine deiminase: a naturally occurring posttranslational modification of chemokines and new dimension of immunoregulation (2008), Blood, 112, 2648-2656.
[Algeciras 2008] Algeciras, M.E.; Takahara, H.; Bhattacharya, S.K. Mechanical stretching elevates peptidyl arginine deiminase 2 expression in astrocytes (2008), Curr. Eye Res., 33, 994-1001.
[Musse 2008b] Musse, A.A.; Li, Z.; Ackerley, C.A.; Bienzle, D.; Lei, H.; Poma, R.; Harauz, G.; Moscarello, M.A.; Mastronardi, F.G. Peptidylarginine deiminase 2 (PAD2) overexpression in transgenic mice leads to myelin loss in the central nervous system (2008), Dis. Model. Mech., 1, 229-240.
[Touz 2008] Touz, M.C.; Ropolo, A.S.; Rivero, M.R.; Vranych, C.V.; Conrad, J.T.; Svard, S.G.; Nash, T.E. Arginine deiminase has multiple regulatory roles in the biology of Giardia lamblia (2008), J. Cell Sci., 121, 2930-2938.
[Ying 2009] Ying, S.; Dong, S.; Kawada, A.; Kojima, T.; Chavanas, S.; Mechin, M.C.; Adoue, V.; Serre, G.; Simon, M.; Takahara, H. Transcriptional regulation of peptidylarginine deiminase expression in human keratinocytes (2009), J. Dermatol. Sci., 53, 2-9.
[Proost 2008] Proost, P.; Loos, T.; Mortier, A.; Schutyser, E.; Gouwy, M.; Noppen, S.; Dillen, C.; Ronsse, I.; Conings, R.; Struyf, S.; Opdenakker, G.; Maudgal, P.C.; Van Damme, J. Citrullination of CXCL8 by peptidylarginine deiminase alters receptor usage, prevents proteolysis, and dampens tissue inflammation (2008), J. Exp. Med., 205, 2085-2097.
[Li 2008] Li, P.; Yao, H.; Zhang, Z.; Li, M.; Luo, Y.; Thompson, P.R.; Gilmour, D.S.; Wang, Y. Regulation of p53 target gene expression by peptidylarginine deiminase 4 (2008), Mol. Cell. Biol., 28, 4745-4758.
[Abdeen 2010] Abdeen, S.M.; Olusi, S.O. Peptidyl arginine deiminase: A novel immunohistochemical marker for liver fibrosis in patients with chronic hepatitis (2010), Acta Histochem., 112, 592-603.
[Rodriguez 2010] Rodriguez, S.B.; Stitt, B.L.; Ash, D.E. Cysteine 351 is an essential nucleophile in catalysis by Porphyromonas gingivalis peptidylarginine deiminase (2010), Arch. Biochem. Biophys., 504, 190-196.
[Knuckley 2010a] Knuckley, B.; Causey, C.P.; Jones, J.E.; Bhatia, M.; Dreyton, C.J.; Osborne, T.C.; Takahara, H.; Thompson, P.R. Substrate specificity and kinetic studies of PADs 1, 3, and 4 identify potent and selective inhibitors of protein arginine deiminase 3 (2010), Biochemistry, 49, 4852-4863.
[Knuckley 2010b] Knuckley, B.; Causey, C.P.; Pellechia, P.J.; Cook, P.F.; Thompson, P.R. Haloacetamidine-based inactivators of protein arginine deiminase 4 (PAD4): evidence that general acid catalysis promotes efficient inactivation (2010), ChemBioChem, 11, 161-165.
[Jones 2009] Jones, J.E.; Causey, C.P.; Knuckley, B.; Slack-Noyes, J.L.; Thompson, P.R. Protein arginine deiminase 4 (PAD4): Current understanding and future therapeutic potential (2009), Curr. Opin. Drug Discov. Devel., 12, 616-627.
[Choi 2010] Choi, M.; Lee, O.H.; Jeon, S.; Park, M.; Lee, D.R.; Ko, J.J.; Yoon, T.K.; Rajkovic, A.; Choi, Y. The oocyte-specific transcription factor, Nobox, regulates the expression of Pad6, a peptidylarginine deiminase in the oocyte (2010), FEBS Lett., 584, 3629-3634.
[Mortier 2010] Mortier, A.; Loos, T.; Gouwy, M.; Ronsse, I.; Van Damme, J.; Proost, P. Posttranslational modification of the NH2-terminal region of CXCL5 by proteases or peptidylarginine deiminases (PAD) differently affects its biological activity (2010), J. Biol. Chem., 285, 29750-29759.
[Shimada 2010] Shimada, N.; Handa, S.; Uchida, Y.; Fukuda, M.; Maruyama, N.; Asaga, H.; Choi, E.K.; Lee, J.; Ishigami, A. Developmental and age-related changes of peptidylarginine deiminase 2 in the mouse brain (2010), J. Neurosci. Res., 88, 798-806.
[Cherrington 2010] Cherrington, B.D.; Morency, E.; Struble, A.M.; Coonrod, S.A.; Wakshlag, J.J. Potential role for peptidylarginine deiminase 2 (PAD2) in citrullination of canine mammary epithelial cell histones (2010), PLoS ONE, 5, e11768.
[Jang 2012] Jang, B.; Jeon, Y.C.; Choi, J.K.; Park, M.; Kim, J.I.; Ishigami, A.; Maruyama, N.; Carp, R.I.; Kim, Y.S.; Choi, E.K. Peptidylarginine deiminase modulates the physiological roles of enolase via citrullination: links between altered multifunction of enolase and neurodegenerative diseases (2012), Biochem. J., 445, 183-192.
[Slack 2011] Slack, J.L.; Jones, L.E.; Bhatia, M.M.; Thompson, P.R. Autodeimination of protein arginine deiminase 4 alters protein-protein interactions but not activity (2011), Biochemistry, 50, 3997-4010.
[Lee 2010] Lee, H.J.; Joo, M.; Abdolrasulnia, R.; Young, D.G.; Choi, I.; Ware, L.B.; Blackwell, T.S.; Christman, B.W. Peptidylarginine deiminase 2 suppresses inhibitory {kappa}B kinase activity in lipopolysaccharide-stimulated RAW 264.7 macrophages (2010), J. Biol. Chem., 285, 39655-39662.
[Rose 2012] Rose, R.; Rose, M.; Ottmann, C. Identification and structural characterization of two 14-3-3 binding sites in the human peptidylarginine deiminase type VI (2012), J. Struct. Biol., 180, 65-72.
[Mohlake 2010] Mohlake, P.; Whiteley, C.G. Arginine metabolising enzymes as therapeutic tools for Alzheimers disease: peptidyl arginine deiminase catalyses fibrillogenesis of beta-amyloid peptides (2010), Mol. Neurobiol., 41, 149-158.
[Liu 2011] Liu, Y.L.; Chiang, Y.H.; Liu, G.Y.; Hung, H.C. Functional role of dimerization of human peptidylarginine deiminase 4 (PAD4) (2011), PLoS ONE, 6, e21314.
[Brahmajosyula 2013] Brahmajosyula, M.; Miyake, M. Localization and expression of peptidylarginine deiminase 4 (PAD4) in mammalian oocytes and preimplantation embryos (2013), Zygote, 21, 314-324.
[Unno 2012] Unno, M.; Kizawa, K.; Ishihara, M.; Takahara, H. Crystallization and preliminary X-ray crystallographic analysis of human peptidylarginine deiminase type III (2012), Acta Crystallogr. Sect. F, 68, 668-670.
[Unno 2013] Unno, M.; Kinjo, S.; Kizawa, K.; Takahara, H. Crystallization and preliminary X-ray crystallographic analysis of human peptidylarginine deiminase type I (2013), Acta Crystallogr. Sect. F, 69, 1357-1359.
[Abdullah 2013] Abdullah, S.N.; Farmer, E.A.; Spargo, L.; Logan, R.; Gully, N. Porphyromonas gingivalis peptidylarginine deiminase substrate specificity (2013), Anaerobe, 23, 102-108.
[Darrah 2012] Darrah, E.; Rosen, A.; Giles, J.; Andrade, F. Peptidylarginine deiminase 2, 3 and 4 have distinct specificities against cellular substrates: Novel insights into autoantigen selection in rheumatoid arthritis (2012), Ann. Rheum. Dis., 71, 92-98.
[Dreyton 2014] Dreyton, C.J.; Knuckley, B.; Jones, J.E.; Lewallen, D.M.; Thompson, P.R. Mechanistic studies of protein arginine deiminase 2: evidence for a substrate-assisted mechanism (2014), Biochemistry, 53, 4426-4433.
[Assohou-Luty 2014] Assohou-Luty, C.; Raijmakers, R.; Benckhuijsen, W.E.; Stammen-Vogelzangs, J.; de Ru, A.; van Veelen, P.A.; Franken, K.L.; Drijfhout, J.W.; Pruijn, G.J. The human peptidylarginine deiminases type 2 and type 4 have distinct substrate specificities (2014), Biochim. Biophys. Acta, 1844, 829-836.
[Bozdag 2013] Bozdag, M.; Dreker, T.; Henry, C.; Tosco, P.; Vallaro, M.; Fruttero, R.; Scozzafava, A.; Carta, F.; Supuran, C.T. Novel small molecule protein arginine deiminase 4 (PAD4) inhibitors (2013), Bioorg. Med. Chem. Lett., 23, 715-719.
[Shimizu 2014] Shimizu, A.; Handa, K.; Honda, T.; Abe, N.; Kojima, T.; Takahara, H. Three isozymes of peptidylarginine deiminase in the chicken: molecular cloning, characterization, and tissue distribution (2014), Comp. Biochem. Physiol. B, 167, 65-73.
[Jamali 2015] Jamali, H.; Khan, H.A.; Stringer, J.R.; Chowdhury, S.; Ellman, J.A. Identification of multiple structurally distinct, nonpeptidic small molecule inhibitors of protein arginine deiminase 3 using a substrate-based fragment method (2015), J. Am. Chem. Soc., 137, 3616-3621.
[Subramanian 2015a] Subramanian, V.; Knight, J.S.; Parelkar, S.; Anguish, L.; Coonrod, S.A.; Kaplan, M.J.; Thompson, P.R. Design, synthesis, and biological evaluation of tetrazole analogs of Cl-amidine as protein arginine deiminase inhibitors (2015), J. Med. Chem., 58, 1337-1344.
[Slade 2015] Slade, D.J.; Fang, P.; Dreyton, C.J.; Zhang, Y.; Fuhrmann, J.; Rempel, D.; Bax, B.D.; Coonrod, S.A.; Lewis, H.D.; Guo, M.; Gross, M.L.; Thompson, P.R. Protein arginine deiminase 2 binds calcium in an ordered fashion implications for inhibitor design (2015), ACS Chem. Biol., 10, 1043-1053 .
[Jamali 2016] Jamali, H.; Khan, H.A.; Tjin, C.C.; Ellman, J.A. Cellular activity of new small molecule protein arginine deiminase 3 (PAD3) inhibitors (2016), ACS Med. Chem. Lett., 7, 847-851 .
[Montgomery 2016] Montgomery, A.B.; Kopec, J.; Shrestha, L.; Thezenas, M.L.; Burgess-Brown, N.A.; Fischer, R.; Yue, W.W.; Venables, P.J. Crystal structure of Porphyromonas gingivalis peptidylarginine deiminase implications for autoimmunity in rheumatoid arthritis (2016), Ann. Rheum. Dis., 75, 1255-1261 .
[Kunieda 2019] Kunieda, K.; Kawaguchi, M.; Ieda, N.; Nakagawa, H. Development of a highly sensitive fluorescence probe for peptidyl arginine deiminase (PAD) activity (2019), Bioorg. Med. Chem. Lett., 29, 923-928 .
[El-Sayed 2019] El-Sayed, A.S.A.; Shindia, A.A.; AbouZaid, A.A.; Yassin, A.M.; Ali, G.S.; Sitohy, M.Z. Biochemical characterization of peptidylarginine deiminase-like orthologs from thermotolerant Emericella dentata and Aspergillus nidulans (2019), Enzyme Microb. Technol., 124, 41-53 .
[Zhou 2018] Zhou, Y.; Mittereder, N.; Sims, G. Perspective on protein arginine deiminase activity-bicarbonate is a pH-independent regulator of citrullination (2018), Front. Immunol., 9, 34 .
[Subramanian 2015b] Subramanian, V.; Knight, J.S.; Parelkar, S.; Anguish, L.; Coonrod, S.A.; Kaplan, M.J.; Thompson, P.R. Design, synthesis, and biological evaluation of tetrazole analogs of Cl-amidine as protein arginine deiminase inhibitors (2015), J. Med. Chem., 58, 1337-1344 .
[Saijo 2016] Saijo, S.; Nagai, A.; Kinjo, S.; Mashimo, R.; Akimoto, M.; Kizawa, K.; Yabe-Wada, T.; Shimizu, N.; Takahara, H.; Unno, M. Monomeric form of peptidylarginine deiminase type I revealed by X-ray crystallography and small-angle X-ray scattering (2016), J. Mol. Biol., 428, 3058-3073 .
[Bereta 2019] Bereta, G.; Goulas, T.; Madej, M.; Bielecka, E.; Sola, M.; Potempa, J.; Xavier Gomis-Rueth, F. Structure, function, and inhibition of a genomic/clinical variant of Porphyromonas gingivalis peptidylarginine deiminase (2019), Protein Sci., 28, 478-486 .
[Lee 2017] Lee, C.; Lin, C.; Liu, Y.; Liu, G.; Liu, J.; Hung, H. Molecular interplay between the dimer interface and the substrate-binding site of human peptidylarginine deiminase 4 (2017), Sci. Rep., 7, 42662 .